EC 1.2.1.78: 2-formylbenzoate dehydrogenase

Reaction catalysed:
- 2-formylbenzoate + NAD(+) + H2O = phthalate + NADH + 2 H(+)
Other names: 2-carboxybenzaldehyde dehydrogenase
Comments:
- The enzyme is involved in phenanthrene degradation.
Class: Oxidoreductases (EC 1.-.-.-) > Acting on the aldehyde or oxo group of donors (EC 1.2.-.-) > With NAD(+) or NADP(+) as acceptor (EC 1.2.1.-)
Rhea reactions: 2-formylbenzoate + NAD(+) + H2O = phthalate + NADH + 2 H(+) (RHEA:27298)

Swiss-Prot proteins (1 in 1 organisms):
- Nocardioides sp. (strain KP7): phdK (Q79EM7)
